Equation: (E)-2-methylpropanal oxime + reduced [NADPH--hemoprotein reductase] + O2 = 2-hydroxy-2-methylpropanenitrile + oxidized [NADPH--hemoprotein reductase] + 2 H2O + H(+)
Left side:
- (E)-2-methylpropanal oxime: CHEBI:61143; formula C4H9NO, charge 0; SMILES CC(C)/C=N/O
- reduced [NADPH--hemoprotein reductase]: GENERIC:11964; reactive part FMNH2 (CHEBI:57618)
- O2 [dioxygen]: CHEBI:15379; formula O2, charge 0; SMILES O=O
Right side:
- 2-hydroxy-2-methylpropanenitrile: CHEBI:15348; formula C4H7NO, charge 0; SMILES CC(C)(O)C#N
- oxidized [NADPH--hemoprotein reductase]: GENERIC:11965; reactive part FMN (CHEBI:58210)
- H(+) [hydron]: CHEBI:15378; formula H, charge 1; SMILES [H+]
- 2 x H2O [water]: CHEBI:15377; formula H2O, charge 0; SMILES O
Reaction SMILES (left to right): [H]/C(=N\O)C(C)C.CC1=C(C)C=C2C(=C1)NC1=C(NC(=O)NC1=O)N2C[C@H](O)[C@H](O)[C@H](O)COP(=O)([O-])[O-].O=O>>CC(C)(O)C#N.CC1=C(C)C=C2C(=C1)/N=C1/C(=O)[N-]C(=O)N=C1N2C[C@H](O)[C@H](O)[C@H](O)COP(=O)([O-])[O-].[H]O[H].[H]O[H].[H+]
Status: approved, chemically balanced.

Enzymes curated in Swiss-Prot (1 proteins, 1 organisms):
- Manihot esculenta (Cassava) (Jatropha manihot): CYP71E7 (Q6XQ14; experimental; PMID:21045121)

Literature: PMID:21045121

Enzyme classification: EC 1.14.14.41, (E)-2-methylbutanal oxime monooxygenase
Cross-references: MetaCyc RXN-18099; KEGG R11598
Comment: Multi-step reaction: RHEA:51956 + RHEA:51960 + RHEA:51964
Rhea entry RHEA:51952.
